Impaired coordination and movement
Key event 1705, AOP-Wiki

Level of organisation: Individual
Upstream events: Acetylcholinesterase (AchE) Inhibition; Increased Cholinergic Signaling
Downstream events: Decrease, Population growth rate; Increased Mortality

Part of:
- Acetylcholinesterase Inhibition leading to Acute Mortality via Impaired Coordination & Movement​ (AOP 312, as key event)